Text mining of the figure suggests these Homo sapiens genes: EGF, TLR4, MYD88, TRADD, TRAF2, TRAF6, TAB2

Caption: S-nitrosylation in NF-κB signaling. Engagement of cell surface receptors [TNFα (TNFR1), IL-1 (IL-1R), TLR-4, growth factor receptor] leads to the recruitment of receptor-associated proteins, several of which, p21ras, epidermal growth factor (EGF) tyrosine kinase, and MyD88, are regulated by S-nitrosylation. TNFR1 also activates the JNK kinase pathway which can enhance NF-κB signaling via the effects of the E3 ubiquitin ligase SCF-β-TrCP and IκBα proteasomal degradation. S-nitrosylation of two JNK pathway proteins, apoptosis signaling kinase 1 (ASK1) and JNK1, inhibit SCF-β-TrCP activation. Phosphorylation of IκBα, which targets it for ubiquitin-mediated proteasomal degradation, is inhibited by SNO modification of the IκBα kinaseβ (IKKβ) subunit or the ras pathway protein Akt. DNA binding of the NF-κB activating heterodimer (p50-p65) is inhibited by S-nitrosylation of either subunit. Thioredoxin can denitrosylate NF-κB p50-p65 directly or indirectly via activation of Ref-1 in the nucleus. S-nitrosylation, in turn, inhibits the activity of thioredoxin and Ref-1.
Paper: S-nitrosylation in the regulation of gene transcription. Yonggang Sha, et al. Biochim Biophys Acta. ;1820(6):701-711. PMC4403761, F1
Pathway figure: S-nitrosylation in NFKB signaling
